Increase, Alcohol dehydrogenase leads to Increased, Estrogen receptor (ER) activity
Key event relationship 2736, AOP-Wiki
Upstream event: Increase, Alcohol dehydrogenase
Downstream event: Increased, Estrogen receptor (ER) activity

Part of:
- Alcohol dehydrogenase leading to reproductive dysfunction (AOP 465)